Drug: Rufinamide (JAN/USP/INN)
KEGG drug D05775
Also called: Banzel (TN)

Properties:
- Formula: C10H8F2N4O
- Exact mass: 238.0666
- Mol weight: 238.19

Efficacy:
- Antiepileptic

Diseases:
- Lennox-Gastaut syndrome

Targets:
- SCN1A
- SCN2A
- SCN3A
- SCN4A
- SCN5A
- SCN8A
- SCN9A
- SCN10A
- SCN11A

Pathways of the targets:
- Dopaminergic synapse (hsa04728)

Metabolism:
- Enzyme: CES

Class:
- Neuropsychiatric agent
- DG03199  Antiepileptic agent
- DG02034  Carboxamide antiepileptic
- Metabolizing enzyme substrate
- DG02970  CES substrate

Classification:
- Anatomical Therapeutic Chemical (ATC) classification > N NERVOUS SYSTEM > N03 ANTIEPILEPTICS > N03A ANTIEPILEPTICS > N03AF Carboxamide derivatives > N03AF03 Rufinamide
- USP drug classification > Anticonvulsants > Sodium Channel Agents > Rufinamide
- Therapeutic category of drugs in Japan > 1  Agents affecting nervous system and sensory organs > 11  Agents affecting central nervous system > 113  Antiepileptics > 1139  Others
- Drug groups > Neuropsychiatric agent > DG03199  Antiepileptic agent > DG02034  Carboxamide antiepileptic
- Drug groups > Metabolizing enzyme substrate > DG02970  CES substrate
- Drug classes > Neuropsychiatric agent > DG03199  Antiepileptic agent
- Target-based classification of drugs > Ion channels > Voltage-gated ion channels > Sodium channels > SCN1A
- Target-based classification of drugs > Ion channels > Voltage-gated ion channels > Sodium channels > SCN2A
- Target-based classification of drugs > Ion channels > Voltage-gated ion channels > Sodium channels > SCN3A
- Target-based classification of drugs > Ion channels > Voltage-gated ion channels > Sodium channels > SCN4A
- Target-based classification of drugs > Ion channels > Voltage-gated ion channels > Sodium channels > SCN5A
- Target-based classification of drugs > Ion channels > Voltage-gated ion channels > Sodium channels > SCN8A
- Target-based classification of drugs > Ion channels > Voltage-gated ion channels > Sodium channels > SCN9A
- Target-based classification of drugs > Ion channels > Voltage-gated ion channels > Sodium channels > SCN10A
- Target-based classification of drugs > Ion channels > Voltage-gated ion channels > Sodium channels > SCN11A
- New drug approvals in the USA [br08319.html] > New molecular entities and new therapeutic biological products
- New drug approvals in Europe [br08329.html] > European public assessment reports (EPAR) authorised medicine
- New drug approvals in Japan [br08318.html] > Drugs with new active ingredients
- New drug approvals in the USA, Europe and Japan [br08328.html] > Approval dates by FDA, EMA and PMDA
- Drug metabolizing enzymes and transporters [br08309.html] > Drug metabolizing enzymes

Comment:
- Carboxamide derivative
- Therapeutic category: 1139
- ATC code: N03AF03
- Product: D05775<JP/US>

Cross-references:
- CAS: 106308-44-5
- PubChem: 47207436
- LigandBox: D05775
- NIKKAJI: J575.180B
